Type: small molecule
Organism: Homo sapiens

Curated causal relations that act on it:
1. MECR (Enoyl-[acyl-carrier-protein] reductase, mitochondrial) up-regulates the quantity of [this small molecule] by chemical modification.
  Evidence (PMID 18479707; Homo sapiens): The mitochondrial FAS II pathway includes a 2-enoyl thioester reductase (ETR1), also known as MECR. This enzyme (MECR/ETR1, EC 1.3.1.38) catalyzes in the fatty acid elongation cycle in the last step, which is the NADPH-dependent reduction of the Cα–Cβ double bond of the enoyl–ACP substrate molecule (Fig. 1).
2. Trifunctional enzyme (complex: HADHA, HADHB) up-regulates the quantity of [this small molecule] by chemical modification.
  Evidence (PMID 29551309; Homo sapiens): The second step in the β-oxidation of fatty acids is the hydration of the trans-double bond to generate a 3-l-hydroxyacyl-coA ester, catalyzed by enoyl-coA hydratase. In the third step, 3-l-hydroxyacyl-coA dehydrogenase catalyzes the oxidation of the 3-l-hydroxyacyl-coA ester to a 3-ketoacyl-coA intermediate while NADH is generated from NAD+. The fourth and final step is the thiolytic cleavage of the chain by a ketothiolase, generating acetyl-coA and a fatty-acyl-coA two carbon atoms shorter. This shortened acyl-coA ester may start again the oxidation cycle. (Fig. 3) In humans, a single enzyme catalyzes the three last steps in the β-oxidation of long-chain fatty acids, the mitochondrial trifunctional protein (MTP) complex
3. 3-oxolauroyl-CoA (small molecule) up-regulates the quantity of [this small molecule] as its precursor.
  Evidence (PMID 29551309; Homo sapiens): The second step in the β-oxidation of fatty acids is the hydration of the trans-double bond to generate a 3-l-hydroxyacyl-coA ester, catalyzed by enoyl-coA hydratase. In the third step, 3-l-hydroxyacyl-coA dehydrogenase catalyzes the oxidation of the 3-l-hydroxyacyl-coA ester to a 3-ketoacyl-coA intermediate while NADH is generated from NAD+. The fourth and final step is the thiolytic cleavage of the chain by a ketothiolase, generating acetyl-coA and a fatty-acyl-coA two carbon atoms shorter. This shortened acyl-coA ester may start again the oxidation cycle. (Fig. 3) In humans, a single enzyme catalyzes the three last steps in the β-oxidation of long-chain fatty acids, the mitochondrial trifunctional protein (MTP) complex
4. trans-dec-2-enoyl-CoA (small molecule) up-regulates the quantity of [this small molecule] as its precursor.
  Evidence (PMID 18479707; Homo sapiens): The mitochondrial FAS II pathway includes a 2-enoyl thioester reductase (ETR1), also known as MECR. This enzyme (MECR/ETR1, EC 1.3.1.38) catalyzes in the fatty acid elongation cycle in the last step, which is the NADPH-dependent reduction of the Cα–Cβ double bond of the enoyl–ACP substrate molecule (Fig. 1).
5. ACADM (Medium-chain specific acyl-CoA dehydrogenase, mitochondrial) down-regulates the quantity of [this small molecule] by chemical modification.
  Evidence (PMID 3035565; Homo sapiens): Medium-chain acyl-CoA dehydrogenase (MCAD; acyl-CoA: (acceptor) 2,3- oxidoreductase, EC 1.3.99.3) is one of three similar enzymes that catalyze the initial step of fatty acid beta-oxidation.

Regulated entity: decanoyl-CoA
Identifier: CHEBI:28493